Network: P/PX2 negative, Pk positive
KEGG network element N01697, Homo sapiens
Type: Variant

Definition
Pk // B3GALNT1*P-

Steps
(1) The allele B3GALNT1*P- (B3GALNT1*) does not act on Pk (Globotriaosylceramide).

Variants
* 8706v2 (B3GALNT1*P-)  B3GALNT1 P- allele

Metabolites
* Globotriaosylceramide (G00093)

Genes
* B3GALNT1; beta-1,3-N-acetylgalactosaminyltransferase 1 (globoside blood group) (GeneID 8706)

Network maps
* Blood group carbohydrate antigen biosynthesis (nt06035)

Pathways
* Glycosphingolipid biosynthesis - globo and isoglobo series (hsa00603)

References
* Ricci Hagman J et al. Multiple miscarriages in two sisters of Thai origin with the rare P(k) phenotype caused by a novel nonsense mutation at the B3GALNT1 locus. Transfus Med 29:202-208 (2019) doi:10.1111/tme.12544
* Westman JS et al. Identification of the Molecular and Genetic Basis of PX2, a Glycosphingolipid Blood Group Antigen Lacking on Globoside-deficient Erythrocytes. J Biol Chem 290:18505-18 (2015) doi:10.1074/jbc.M115.655308
